Representative anthocyanin biosynthetic pathway
Perilla frutescens pathway, WikiPathways WP5391
Classified as: flavonoid biosynthetic pathway

Representative anthocyanin biosynthetic pathway for red perilla (Perilla frutescens)

Interactions (the order is not curated; it follows the arrows of the diagram):
1. DL-Phenylalanine leads to Cinnamic acid (catalysed by PAL1)
2. Cinnamic acid leads to P-coumaric acid (catalysed by C4H)
3. P-coumaric acid leads to 4-Coumaroyl-CoA (catalysed by 4CL)
4. 4-Coumaroyl-CoA leads to Naringenin chalcone (catalysed by CHS)
5. Naringenin chalcone is converted to Naringenin (catalysed by CHI)
6. Naringenin is converted to dihydrokaempferol (catalysed by F3H)
7. dihydrokaempferol is converted to dihydroquercetin (catalysed by F3'H)
8. dihydroquercetin is converted to Leucocyanidin (catalysed by DFR)
9. Leucocyanidin is converted to Cyanidin (catalysed by DFR)

Genes and proteins (8): PAL1, CHS, C4H, 4CL, CHI, F3H, F3'H, DFR

Metabolites: Cyanidin (CHEBI:27843), Leucocyanidin (HMDB0303660), dihydrokaempferol (CHEBI:15401), DL-Phenylalanine (CHEBI:28044), P-coumaric acid, Cinnamic acid, Naringenin (HMDB02670), dihydroquercetin (CHEBI:17948), 4-Coumaroyl-CoA (CHEBI:15499), Naringenin chalcone

References:
- Tamura K et al. (2023) A highly contiguous genome assembly of red perilla (Perilla frutescens) domesticated in Japan. DNA Res. PMID 36383440